N-(Sulfonatooxy)alkanimidothioate
KEGG compound C22630

## Properties
Formula: CH2NO4S2R

## Reactions
N-(Sulfonatooxy)alkanimidothioate <=> Nitrile + Sulfate + Sulfur (R13121, EC 4.8.1.5)

## Pathways
Glucosinolate biosynthesis (map00966)

## Comment
Generic compound in reaction hierarchy

## Cross-references
PubChem: 497619989
